Pathway figure: Proposed O2- and formate-dependent fungal denitrification pathway developed from the cited works
Paper: Soil Formate Regulates the Fungal Nitrous Oxide Emission Pathway . W. K. Ma, et al. Appl Environ Microbiol. 2008 Nov;74(21):6690-6696. PMC2576722, F1
Automatic matches of the figure's words to Homo sapiens gene names (unchecked): ATP8A2, ADH5, ALDH1L1, CPSF4, NOC2L

Caption: Proposed O2- and formate-dependent fungal denitrification pathway developed from the cited works. 1, Kuwazaki et al., 2003 (); 2, Zhou et al., 2002 (); 3, Uchimura et al., 2002 (); 4, Nakahara et al., 1993 (); 5, Zhou et al., 2001 (). TCA, tricarboxylic acid cycle; FDH, formate dehydrogenase; NAR, nitrate reductase; NIR, nitrite reductase; Acetyl-CoA, acetyl coenzyme A.
